A KEGG ortholog group

Reactions catalysed:
- N-Acetylornithine + H2O <=> Acetate + L-Ornithine (R00669)
- S-Substituted N-acetyl-L-cysteine + H2O <=> S-Substituted L-cysteine + Acetate (R10553)

Pathways:
- Arginine biosynthesis (map00220)
- Metabolic pathways (map01100)
- Biosynthesis of secondary metabolites (map01110)
- 2-Oxocarboxylic acid metabolism (map01210)
- Biosynthesis of amino acids (map01230)

Modules:
- Ornithine biosynthesis, glutamate => ornithine (M00028)

Diseases:
- Aminoacylase 1 deficiency (H01146)

Functional classification:
- KEGG Orthology (KO) > Brite Hierarchies > Protein families: metabolism > Peptidases and inhibitors
- KEGG Orthology (KO) > Brite Hierarchies > Protein families: signaling and cellular processes > Exosome
- Enzymes > 3. Hydrolases > 3.5  Acting on carbon-nitrogen bonds, other than peptide bonds > 3.5.1  In linear amides > 3.5.1.14  N-acyl-aliphatic-L-amino acid amidohydrolase
- Peptidases and inhibitors > Metallo peptidases > Family M20
- Exosome > Exosomal proteins > Exosomal proteins of other body fluids (saliva and urine)

This ortholog is aminoacylase.
KEGG ortholog K14677
Symbol: ACY1
EC: 3.5.1.14

Genes in model organisms:
- Homo sapiens (human): ABHD14A-ACY1, ACY1
- Mus musculus (house mouse): Acy1
- Drosophila melanogaster (fruit fly): CG17109, CG17110, CG6465, CG6726, CG6733, CG6738
- Caenorhabditis elegans (nematode): C06A6.4, C10C5.3, C10C5.4, C10C5.5
- Arabidopsis thaliana (thale cress): AT1G44180, AT1G44820, AQI
- Rattus norvegicus (rat): Acy1
- Danio rerio (zebrafish): acy1.2, 103909643, acy1
- Oryza sativa japonica (Japanese rice): 4340457, 4346012

Cross-references:
- GO: 0004046

References:
- Lindner HA et al. Essential roles of zinc ligation and enzyme dimerization for catalysis in the aminoacylase-1/M20 family. J Biol Chem 278:44496-504 (2003) doi:10.1074/jbc.M304233200
